PLAG1 (pleiomorphic adenoma gene 1)
Signalling relations curated in SPIKE. Organism: Homo sapiens.

Upstream: MIR107 inhibits (-) PLAG1. Luciferase activity assay [Pallasch 2009, PMID 19692702]
Upstream: MIR424 inhibits (-) PLAG1. Luciferase activity assay [Pallasch 2009, PMID 19692702]
Interacts with: SMAD3 (Y2H) [PMID 15231748]